Fenbuconazole: biotransformation pathway (enviPath, EAWAG-SOIL)

The environmental fate of fenbuconazole in soil was investigated in a number of laboratory studies using either material labelled in the triazole ring (TR-14C) or uniformly labelled in the unsubstituted phenyl ring (PH-14C). Results of the laboratory aerobic route and rate of degradation studies carried out at 20 or 25°C and either 40% MWHC, 75% or over 100% of Field Capacity were available for 5 soils. One major metabolite (>10% AR) was identified as RH-0118 (1,2,4-triazole) which peaked at 12.4% AR after 363d (study termination). However a further two metabolites (RH-9129 (cis-5-(4-chlorophenyl) dihydro-3-phenyl-3-(1H-1,2,3-triazol-1- yl) methyl-2(3H)-furanone) and RH-6467 (4-(4-chlorophenyl)-2-(methyl-1H-1,2,4- triazole)-4-oxo-2-phenyl butanenitrile)) were detected at >5% in at least two consecutive time points, and may therefore require further consideration. However the Notifier argued that since the study was conducted using a higher temperature (25ºC vs. 20ºC) and longer incubation period (363 days vs. 100 days) than would have been used for a standard European study and that consequently the percentage AR of each degradation product would be expected to be lower at 20ºC and 100 days. In addition, these two minor metabolites have a structure similar to the parent, and contain no additional functional groups that would be expected to significantly increase mobility. Therefore RH-9129 and RH-6467 are expected to have similarly high Koc values to fenbuconazole, and as such are unlikely to present a greater risk of groundwater contamination than the parent compound. The response of the Notifier regarding the metabolites RH-9129 and RH-6467 is considered acceptable by the evaluator and no further consideration of these compounds will be made. Metabolite RH-9130 (trans-5- (4-chlorophenyl) dihydro-3-phenyl-3-(1H-1,2,3-triazol-1-yl) methyl-2(3H)-furanone) was only detected at >5% AR (5.1% AR) in a single sample. The level of 14CO2 recovered from the TR-14C samples was insignificant (=2.3% AR) but reached ca. 12% AR after 90d in the PH-14C samples. Unextracted radioactivity represented ca. 9-45.5% AR after 90-96d in samples from both label positions. The degradation scheme proposed by the Notifier and considered acceptable by the Rapporteur. The proposed aerobic degradation pathway involves initial oxidation on the benzylic methylene to give an unstable hydroxyl compound, which undergoes either further oxidation to the ketone (RH-6467) or intramolecular cyclisation via an intermediate iminolactone (RH-6468) to give the diastereomeric lactones (RH-9129 and RH-9130). These products undergo further degradation resulting in the formation of 1,2,4-triazole (RH-0118) and CO2. In some soils unextracted residues were a significant sink for radioactivity, with peaks of >45% AR present as unextracted residues after 96 d in one soil.